MNXR167865: reaction in the MetaNetX namespace

Reaction: L-lysine + 2-oxoglutarate + O2 = CO2 + (3S)-3-hydroxy-L-lysine + succinate
Mass and charge balanced.
Compounds:
- L-lysine (MNXM1364268; chebi:32551), C6H15N2O2, charge 1, SMILES [NH3+]CCCC[C@H]([NH3+])C(=O)[O-]
- 2-oxoglutarate (MNXM1368744; chebi:16810), C5H4O5, charge -2, SMILES O=C([O-])CCC(=O)C(=O)[O-]
- O2 (MNXM735438; chebi:15379), O2, charge 0, SMILES O=O
- CO2 (MNXM13; chebi:16526), CO2, charge 0, SMILES O=C=O
- (3S)-3-hydroxy-L-lysine (MNXM146689; chebi:77409), C6H15N2O3, charge 1, SMILES [NH3+]CCC[C@H](O)[C@H]([NH3+])C(=O)[O-]
- succinate (MNXM25; chebi:30031), C4H4O4, charge -2, SMILES O=C([O-])CCC(=O)[O-]

The same reaction in each source database:
- Rhea 40747: L-lysine + 2-oxoglutarate + O2 = (3S)-3-hydroxy-L-lysine + succinate + CO2
